Type: microRNA
Organism: Homo sapiens

Targets:
[this microRNA] represses the expression of GNAI3 by post transcriptional regulation. PMID 25444921

Regulator: hsa-miR-222-5p
Identifier: URS0000153377_9606